Candidate Homo sapiens genes, from OCR of the figure and alias matching: CXCL3, FAS, TSLP, LIF, EDA, CXCL12, IL4, CD7, INHA, TPO, MPL, AMH, LEP

Caption: Pathway analysis of the cytokine-cytokine receptor interaction pathway in IIM patients with/without anti-MDA5+ autoantibodies. The DEPs of the anti-MDA5- subgroup and anti-MDA5+ subgroup were marked in the cytokine-cytokine receptor interaction pathway. Proteins marked in red were upregulated against HCs, while those marked in green were downregulated
Paper: Shared and Distinctive Inflammation-Related Protein Profiling in Idiopathic Inflammatory Myopathy with/without Anti-MDA5 Autoantibodies. Yusheng Zhang, et al. J Inflamm Res. 2025;18(NA). PMC12067647, F5
Pathway figure: The cytokine-cytokine receptor interaction pathway in IIM patients with/without anti-MDA5+ autoantibodies
